Pyridoxal 5'-phosphate salvage in Mycolicibacterium gilvum (strain PYR-GCK) (Mycobacterium gilvum (strain PYR-GCK))

Class: Cofactor metabolism

Sub-pathway: pyridoxal 5'-phosphate from pyridoxamine 5'-phosphate
Step 1 of 1: Pyridoxine/pyridoxamine 5'-phosphate oxidase, gene pdxH (Mflv_1727), UniProt A4T792, EC 1.4.3.5
  pyridoxamine 5'-phosphate + O2 + H2O = pyridoxal 5'-phosphate + H2O2 + NH4(+) [RHEA:15817]
  pyridoxine 5'-phosphate + O2 = pyridoxal 5'-phosphate + H2O2 [RHEA:15149]
  Cofactors: FMN
  Function: Catalyzes the oxidation of either pyridoxine 5'-phosphate (PNP) or pyridoxamine 5'-phosphate (PMP) into pyridoxal 5'-phosphate (PLP).
  Evidence for the pathway: by sequence model

Sub-pathway: pyridoxal 5'-phosphate from pyridoxine 5'-phosphate
Step 1 of 1: Pyridoxine/pyridoxamine 5'-phosphate oxidase, gene pdxH (Mflv_1727), UniProt A4T792, EC 1.4.3.5
  pyridoxamine 5'-phosphate + O2 + H2O = pyridoxal 5'-phosphate + H2O2 + NH4(+) [RHEA:15817]
  pyridoxine 5'-phosphate + O2 = pyridoxal 5'-phosphate + H2O2 [RHEA:15149]
  Cofactors: FMN
  Evidence for the pathway: by sequence model
